MNXR157613: Galactolipid galactosyltransferase(20:5(5Z,8Z,11Z,14Z,17Z)/16:3(6Z,9Z,12Z))

Reaction: 1,2-Diacyl-sn-glycerol(18:1(9Z)/16:3(6Z,9Z,12Z)) + Digalactosyl-diacylglycerol(20:5(5Z,8Z,11Z,14Z,17Z)/16:3(6Z,9Z,12Z)) = 1,2-Diacyl-3-O-galactosyl-sn-glycerol(18:1(9Z)/16:3(6Z,9Z,12Z)) + 1,2-Diacyl-3-O-galactosyl-sn-glycerol(20:5(5Z,8Z,11Z,14Z,17Z)/16:3(6Z,9Z,12Z))
Not balanced or not checked.
Compounds:
- 1,2-Diacyl-sn-glycerol(18:1(9Z)/16:3(6Z,9Z,12Z)) (MNXM1091543; biggM:12dgr1819Z163n4)
- Digalactosyl-diacylglycerol(20:5(5Z,8Z,11Z,14Z,17Z)/16:3(6Z,9Z,12Z)) (MNXM1092847; biggM:dgdg205n3163n4)
- 1,2-Diacyl-3-O-galactosyl-sn-glycerol(18:1(9Z)/16:3(6Z,9Z,12Z)) (MNXM1093375; biggM:mgdg1819Z163n4)
- 1,2-Diacyl-3-O-galactosyl-sn-glycerol(20:5(5Z,8Z,11Z,14Z,17Z)/16:3(6Z,9Z,12Z)) (MNXM1093380; biggM:mgdg205n3163n4)

The same reaction in each source database:
- BiGG GGGT_EPA_HDTE_15_h (Galactolipid galactosyltransferase(20:5(5Z,8Z,11Z,14Z,17Z)/16:3(6Z,9Z,12Z))): Digalactosyl-diacylglycerol(20:5(5Z,8Z,11Z,14Z,17Z)/16:3(6Z,9Z,12Z)) + 1,2-Diacyl-sn-glycerol(18:1(9Z)/16:3(6Z,9Z,12Z)) = 1,2-Diacyl-3-O-galactosyl-sn-glycerol(18:1(9Z)/16:3(6Z,9Z,12Z)) + 1,2-Diacyl-3-O-galactosyl-sn-glycerol(20:5(5Z,8Z,11Z,14Z,17Z)/16:3(6Z,9Z,12Z))
